SEED subsystem: Zinc regulated enzymes

Functional roles, each with the reactions it catalyses.

Porphobilinogen synthase (EC 4.2.1.24)
  2 5-Aminolevulinate => 2 H2O + H+ + Porphobilinogen (rxn00029)
Carbonic anhydrase (EC 4.2.1.1)
  H+ + H2CO3 <=> H2O + CO2 (rxn00102)
GTP cyclohydrolase I (EC 3.5.4.16) type 1
  H2O + GTP => Formate + H+ + 7,8-Dihydroneopterin 3'-triphosphate (rxn00299)
  H2O + GTP <=> Formamidopyrimidine nucleoside triphosphate (rxn00302)
  2,5-Diamino-6-(5'-triphosphoryl-3',4'-trihydroxy-2'-oxopentyl)- amino-4-oxopyrimidine => H2O + 7,8-Dihydroneopterin 3'-triphosphate (rxn03174)
  H2O + Formamidopyrimidine nucleoside triphosphate <=> Formate + H+ + 2,5-Diaminopyrimidine nucleoside triphosphate (rxn03419)
  2,5-Diaminopyrimidine nucleoside triphosphate <=> 2,5-Diamino-6-(5'-triphosphoryl-3',4'-trihydroxy-2'-oxopentyl)- amino-4-oxopyrimidine (rxn03421)
GTP cyclohydrolase I (EC 3.5.4.16) type 2
  H2O + GTP => Formate + H+ + 7,8-Dihydroneopterin 3'-triphosphate (rxn00299)
  H2O + GTP <=> Formamidopyrimidine nucleoside triphosphate (rxn00302)
  2,5-Diamino-6-(5'-triphosphoryl-3',4'-trihydroxy-2'-oxopentyl)- amino-4-oxopyrimidine => H2O + 7,8-Dihydroneopterin 3'-triphosphate (rxn03174)
  H2O + Formamidopyrimidine nucleoside triphosphate <=> Formate + H+ + 2,5-Diaminopyrimidine nucleoside triphosphate (rxn03419)
  2,5-Diaminopyrimidine nucleoside triphosphate <=> 2,5-Diamino-6-(5'-triphosphoryl-3',4'-trihydroxy-2'-oxopentyl)- amino-4-oxopyrimidine (rxn03421)
Dihydroorotase (EC 3.5.2.3)
  H2O + S-Dihydroorotate <=> H+ + N-Carbamoyl-L-aspartate (rxn01465)
Phosphoribosyl-AMP cyclohydrolase (EC 3.5.4.19)
  H2O + Phosphoribosyl-ATP => PPi + 2 H+ + Phosphoribosyl-AMP (rxn02834)
  H2O + Phosphoribosyl-AMP <=> phosphoribosylformiminoaicar-phosphate (rxn02835)

Class: Regulation and Cell signaling